fc epsilon receptor i signaling in mast cells
Signed pathway graph from BioCarta. Organism: Homo sapiens.

- Fc epsilon receptor I/LYN/SYK activates or gives rise to (+) PI3K; VAV1; BTK; SHC/GRB2/SOS-1
- SHC/GRB2/SOS-1 activates or gives rise to (+) HRAS
- VAV1 activates or gives rise to (+) HRAS
- PIP2 activates or gives rise to (+) IP3; DAG
- IP3 activates or gives rise to (+) Ca2+
- Ca2+ activates or gives rise to (+) PRKCB1
- Ca2+ promotes (+) degranulation (process)
- guanosine 5`-triphosphate activates or gives rise to (+) nucleoside diphosphate; HRAS
- ELK1 activates or gives rise to (+) FOS
- MAP2K7 activates or gives rise to (+) MAP2K4
- HRAS activates or gives rise to (+) RAF1; PAK2; PI3K; nucleoside diphosphate
- PI3K activates or gives rise to (+) BTK
- BTK activates or gives rise to (+) HRAS; PLCG1
- PLCG1 activates or gives rise to (+) DAG
- DAG activates or gives rise to (+) PRKCB1
- PRKCB1 promotes (+) degranulation (process)
- PAK2 activates or gives rise to (+) MAP3K1
- MAP3K1 activates or gives rise to (+) MAP2K4
- MAP2K4 activates or gives rise to (+) MAPK8
- MAPK8 activates or gives rise to (+) JUN
- RAF1 activates or gives rise to (+) MAP2K1
- MAP2K1 activates or gives rise to (+) MAPK3; MAP2K2
- MAP2K2 activates or gives rise to (+) MAPK3; MAP2K2; MAP2K1
- MAPK1 activates or gives rise to (+) PLA2G1B; MAPK1; MAPK3
- MAPK3 activates or gives rise to (+) PLA2G1B; MAPK1
- PLA2G1B promotes (+) acid secretion (process)

Genes (22): BTK, ELK1, FOS, GRB2, HRAS, JUN, LYN, MAP2K1, MAP2K2, MAP2K4, MAP2K7, MAP3K1, MAPK1, MAPK3, MAPK8, PAK2, PLA2G1B, PLCG1, PRKCB, RAF1, SYK, VAV1